MED14: innate immunity interactions
Curated in InnateDB. Organism: Homo sapiens.

- IGFBP1 interacts with MED14 (transcriptional regulation; IGFBP1 dna). chromatin immunoprecipitation assays, epithelial cell, osteosarcoma cell line, PMID 16239257
- IRF8 interacts with MED14 (transcriptional regulation; IRF8 dna). chromatin immunoprecipitation assays, epithelial cell, osteosarcoma cell line, PMID 16239257
- MED14 interacts with IFIT2 (physical association; IFIT2 dna). chromatin immunoprecipitation assays, epithelial cell, cervical cancer cell line, PMID 12509459
- MED14 interacts with ISG15 (physical association; ISG15 dna). affinity chromatography technology, epithelial cell, cervical cancer cell line, PMID 12509459
- MED14 interacts with TSC22D3 (physical association; TSC22D3 dna). chromatin immunoprecipitation assays, epithelial cell, osteosarcoma cell line, PMID 16239257
- STAT2 interacts with MED14 (physical association). anti bait coimmunoprecipitation, epithelial cell, cervical cancer cell line, PMID 12509459; affinity chromatography technology, PMID 12509459